Hydrocortisone (part 4 of 4)
Homo sapiens, Comparative Toxicogenomics Database, MeSH D006854

- Pesticides inhibits the reaction [Hydrocortisone results in increased expression of NR3C1 mRNA] (PMID 29248852)
- Polybrominated Biphenyls metabolite inhibits the reaction [Hydrocortisone results in increased activity of NR3C1 protein] (PMID 19672399)
- resmethrin inhibits the reaction [Hydrocortisone results in increased activity of NR3C1 protein] (PMID 26647222)
- Soil Pollutants inhibits the reaction [Hydrocortisone results in increased expression of NR3C1 mRNA] (PMID 29248852)
- Thiram inhibits the reaction [Hydrocortisone binds to NR3C1 protein] (PMID 16857225)
- tributyl phosphate inhibits the reaction [Hydrocortisone results in increased activity of NR3C1 protein] (PMID 26778350)
- triphenyl phosphate inhibits the reaction [Hydrocortisone results in increased activity of NR3C1 protein] (PMID 26778350)
- triphenyl phosphate metabolite inhibits the reaction [Hydrocortisone results in increased activity of NR3C1 protein] (PMID 26778350)
- tris(1,3-dichloro-2-propyl)phosphate inhibits the reaction [Hydrocortisone results in increased activity of NR3C1 protein] (PMID 26778350)
- [Fludrocortisone binds to and results in increased activity of NR3C2 protein] which results in decreased abundance of Hydrocortisone (PMID 16566900)
- OXT protein affects the abundance of Hydrocortisone (PMID 16554389)
- PAEP protein modified form results in increased metabolism of Hydrocortisone (PMID 17649829)
- Lead inhibits the reaction [POMC protein modified form results in increased secretion of Hydrocortisone] (PMID 22112310)
- Melatonin inhibits the reaction [POMC protein results in increased abundance of Hydrocortisone] (PMID 21332028)
- POMC protein results in increased abundance of Hydrocortisone (PMID 21332028, 9881897)
- POMC protein results in increased secretion of Hydrocortisone (PMID 11082157, 1321309)
- POMC protein results in increased susceptibility to Hydrocortisone (PMID 3015460)
- Mifepristone inhibits the reaction [Hydrocortisone results in increased expression of RAP1A mRNA] (PMID 25763180)
- Mifepristone inhibits the reaction [Hydrocortisone results in increased expression of RAPGEF3 mRNA] (PMID 25763180)
- RBBP7 protein affects the susceptibility to Hydrocortisone (PMID 12767060)
- Hydrocortisone inhibits the reaction [Lipopolysaccharides affects the localization of RELA protein] (PMID 15358673)
- Medroxyprogesterone Acetate inhibits the reaction [Hydrocortisone inhibits the reaction [Lipopolysaccharides affects the localization of RELA protein]] (PMID 15358673)
- Mifepristone inhibits the reaction [Hydrocortisone results in decreased expression of SCARB1 mRNA] (PMID 31075344)
- Hydrocortisone results in increased cleavage of and results in increased activity of and affects the localization of SERPINB1 protein modified form (PMID 25447644)
- Mifepristone inhibits the reaction [Hydrocortisone results in decreased expression of SF1 mRNA] (PMID 34454011)
- Hydrocortisone inhibits the reaction [SLC22A2 protein results in increased uptake of 4-(4-dimethylaminostyryl)-1-methylpyridinium] (PMID 21599003)
- Hydrocortisone inhibits the reaction [SLC23A2 protein results in increased uptake of Ascorbic Acid] (PMID 17092984)
- 1-Methyl-3-isobutylxanthine promotes the reaction [[Tretinoin co-treated with Hydrocortisone] affects the localization of SLC5A5 protein] (PMID 16439463)
- 1-Methyl-3-isobutylxanthine promotes the reaction [[Tretinoin co-treated with Hydrocortisone] results in increased expression of SLC5A5 protein] (PMID 16439463)
- Colforsin inhibits the reaction [[Tretinoin co-treated with Hydrocortisone] results in increased activity of SLC5A5 protein] (PMID 16439463)
- Hydrocortisone promotes the reaction [Tretinoin affects the localization of SLC5A5 protein] (PMID 16439463)
- Hydrocortisone promotes the reaction [Tretinoin results in increased expression of SLC5A5 protein] (PMID 16439463)
- Resveratrol inhibits the reaction [Hydrocortisone results in increased expression of SREBF1 mRNA] (PMID 30776459)
- Mifepristone inhibits the reaction [Hydrocortisone results in decreased expression of STAR mRNA] (PMID 30528684)
- TBX19 gene mutant form results in decreased abundance of Hydrocortisone (PMID 16390921)
- [Hydrocortisone co-treated with sodium arsenate] results in increased expression of TGM1 mRNA (PMID 11485391)
- [Hydrocortisone co-treated with sodium arsenite] results in increased expression of TGM1 mRNA (PMID 11485391)
- sodium arsenate inhibits the reaction [Hydrocortisone results in increased expression of TGM1 mRNA] (PMID 11485391)
- sodium arsenite inhibits the reaction [Hydrocortisone results in increased expression of TGM1 mRNA] (PMID 11485391)
- GGTI 298 inhibits the reaction [Hydrocortisone results in increased localization of TJP1 protein] (PMID 25763180)
- Hydrocortisone affects the reaction [[Ionomycin co-treated with Tetradecanoylphorbol Acetate] results in increased secretion of TNF protein] (PMID 29777833)
- Hydrocortisone inhibits the reaction [Lipopolysaccharides affects the expression of TNF mRNA] (PMID 26481333)
- Hydrocortisone inhibits the reaction [TNF protein results in increased expression of VCAM1 protein] (PMID 10100995)
- Mifepristone inhibits the reaction [Hydrocortisone results in increased expression of TSC22D3 mRNA] (PMID 25763180)
- Hydrocortisone inhibits the reaction [Lipopolysaccharides results in increased expression of VCAM1 protein] (PMID 15358673)
- Medroxyprogesterone Acetate inhibits the reaction [Hydrocortisone inhibits the reaction [Lipopolysaccharides results in increased expression of VCAM1 protein]] (PMID 15358673)
- Hydrocortisone inhibits the reaction [Nickel results in increased expression of VEGFA protein] (PMID 9390328)
- Mifepristone inhibits the reaction [Hydrocortisone results in increased expression of VWF mRNA] (PMID 25763180)

Effects on cell and tissue processes:
- [HIV Envelope Protein gp120 co-treated with Hydrocortisone] results in increased apoptotic DNA fragmentation, in Leukocytes, Mononuclear (PMID 11075952)
- [HIV Envelope Protein gp120 co-treated with Hydrocortisone] results in increased apoptotic process, in Leukocytes, Mononuclear (PMID 11075952)
- Hydrocortisone results in decreased apoptotic process, in Neutrophils, Cells, Cultured (PMID 7579413)
- Hydrocortisone results in increased apoptotic process, in Skin, Dendritic Cells (PMID 15241357)
- Hydrocortisone affects axo-dendritic transport, in Prefrontal Cortex, Neurons (PMID 15466441)
- Hydrocortisone affects axo-dendritic transport, in Temporal Lobe, Neurons (PMID 15466441)
- [Fluconazole affects C21-steroid hormone metabolic process] which results in decreased abundance of Hydrocortisone, in Adrenal Cortex, Cell Line (PMID 23038793)
- [Ketoconazole affects C21-steroid hormone metabolic process] which results in decreased abundance of Hydrocortisone, in Adrenal Cortex, Cell Line (PMID 23038793)
- [Catechin co-treated with Hydrocortisone co-treated with tert-Butylhydroperoxide] results in decreased cell growth, in Monocytes, Cell Line (PMID 29935159)
- [Grape Seed Extract co-treated with Hydrocortisone co-treated with tert-Butylhydroperoxide] results in decreased cell growth, in Monocytes, Cell Line (PMID 29935159)
- [Hydrocortisone co-treated with tert-Butylhydroperoxide] results in decreased cell growth, in Monocytes, Cell Line (PMID 29935159)
- Hydrocortisone results in decreased cell migration, in Brain, Microvessels, Endothelial Cells, Cell Line, Transformed (PMID 25763180)
- Mifepristone inhibits the reaction [Hydrocortisone results in decreased cell migration], in Brain, Microvessels, Endothelial Cells, Cell Line, Transformed (PMID 25763180)
- ANXA1 protein affects the reaction [Hydrocortisone results in decreased cell population proliferation], in Mesangial Cells (PMID 8883018)
- Hydrocortisone results in decreased cell population proliferation, in Mesangial Cells (PMID 8883018)
- Hydrocortisone results in decreased cell population proliferation, in Bone and Bones, Cell Line, Tumor (PMID 17549480)
- Hydrocortisone results in increased cell population proliferation, in Kidney (PMID 2751871)
- [devrinol affects corticosterone secretion] which results in decreased secretion of Hydrocortisone, in Adrenal Cortex, Cell Line (PMID 31524045)
- [dichlorfop-methyl affects corticosterone secretion] which results in increased secretion of Hydrocortisone, in Adrenal Cortex, Cell Line (PMID 31524045)
- [propisochlor affects corticosterone secretion] which results in decreased secretion of Hydrocortisone, in Adrenal Cortex, Cell Line (PMID 31524045)
- [Arsenicals affects cortisol metabolic process] which affects the abundance of Hydrocortisone, in Saliva (PMID 31232058)
- [Ethanol affects cortisol metabolic process] which results in increased abundance of Hydrocortisone, in Adrenal Glands, Cell Line, Tumor (PMID 34454011)
- Hydrocortisone affects cortisol metabolic process, in Adrenal Glands, Cell Line, Tumor, Intracellular Space (PMID 34454011)
- [Hydrocortisone affects cortisol metabolic process] which results in decreased abundance of Hydrocortisone, in Adrenal Glands, Cell Line, Tumor, Intracellular Space (PMID 34454011)
- [perfluorooctane sulfonic acid results in decreased cortisol secretion] which results in decreased abundance of Hydrocortisone, in Fetal Blood (PMID 27219028)
- Hydrocortisone results in increased decidualization, in Endometrium, Stromal Cells, Cells, Cultured (PMID 27288094)
- perfluorooctane sulfonic acid inhibits the reaction [Hydrocortisone results in increased decidualization], in Endometrium, Stromal Cells, Cells, Cultured (PMID 27288094)
- [Rosiglitazone co-treated with 1-Methyl-3-isobutylxanthine co-treated with Dexamethasone co-treated with Hydrocortisone co-treated with Triiodothyronine co-treated with TF protein co-treated with INS protein] results in increased fat cell differentiation, in Adipose Tissue (PMID 26504594)
- [Rosiglitazone co-treated with TF protein co-treated with INS protein co-treated with Dexamethasone co-treated with 1-Methyl-3-isobutylxanthine co-treated with Hydrocortisone co-treated with Triiodothyronine] results in increased fat cell differentiation, in Mesenchymal Stem Cells (PMID 33476690)
- [Rosiglitazone co-treated with TF protein co-treated with INS protein co-treated with Dexamethasone co-treated with 1-Methyl-3-isobutylxanthine co-treated with Hydrocortisone co-treated with Triiodothyronine] affects glycerol metabolic process, in Mesenchymal Stem Cells (PMID 33476690)
- [[Rosiglitazone co-treated with TF protein co-treated with INS protein co-treated with Dexamethasone co-treated with 1-Methyl-3-isobutylxanthine co-treated with Hydrocortisone co-treated with Triiodothyronine] affects glycerol metabolic process] which results in decreased abundance of Glycerol, in Mesenchymal Stem Cells (PMID 33476690)
- Rosmarinic Acid inhibits the reaction [[[Rosiglitazone co-treated with TF protein co-treated with INS protein co-treated with Dexamethasone co-treated with 1-Methyl-3-isobutylxanthine co-treated with Hydrocortisone co-treated with Triiodothyronine] affects glycerol metabolic process] which results in decreased abundance of Glycerol], in Mesenchymal Stem Cells (PMID 33476690)
- Hydrocortisone results in decreased histamine secretion mediated by immunoglobulin, in Basophils, Cells, Cultured (PMID 6180017)
- CEBPA protein affects the reaction [Hydrocortisone results in increased histone H3-K14 acetylation], in Fetus, Hepatocytes, Cell Line (PMID 30776459)
- CEBPA protein affects the reaction [[Hydrocortisone results in increased histone H3-K14 acetylation] which results in increased expression of FASN mRNA], in Fetus, Hepatocytes, Cell Line (PMID 30776459)
- CEBPA protein affects the reaction [[Hydrocortisone results in increased histone H3-K14 acetylation] which results in increased expression of SREBF1 mRNA], in Fetus, Hepatocytes, Cell Line (PMID 30776459)
- Hydrocortisone results in increased histone H3-K14 acetylation, in Fetus, Hepatocytes, Cell Line (PMID 30776459)
- [Hydrocortisone results in increased histone H3-K14 acetylation] which results in increased expression of FASN mRNA, in Fetus, Hepatocytes, Cell Line (PMID 30776459)
- [Hydrocortisone results in increased histone H3-K14 acetylation] which results in increased expression of SREBF1 mRNA, in Fetus, Hepatocytes, Cell Line (PMID 30776459)
- NR3C1 protein affects the reaction [Hydrocortisone results in increased histone H3-K14 acetylation], in Fetus, Hepatocytes, Cell Line (PMID 30776459)
- NR3C1 protein affects the reaction [[Hydrocortisone results in increased histone H3-K14 acetylation] which results in increased expression of FASN mRNA], in Fetus, Hepatocytes, Cell Line (PMID 30776459)
- NR3C1 protein affects the reaction [[Hydrocortisone results in increased histone H3-K14 acetylation] which results in increased expression of SREBF1 mRNA], in Fetus, Hepatocytes, Cell Line (PMID 30776459)
- Resveratrol inhibits the reaction [Hydrocortisone results in increased histone H3-K14 acetylation], in Fetus, Hepatocytes, Cell Line (PMID 30776459)
- Resveratrol inhibits the reaction [[Hydrocortisone results in increased histone H3-K14 acetylation] which results in increased expression of FASN mRNA], in Fetus, Hepatocytes, Cell Line (PMID 30776459)
- Resveratrol inhibits the reaction [[Hydrocortisone results in increased histone H3-K14 acetylation] which results in increased expression of SREBF1 mRNA], in Fetus, Hepatocytes, Cell Line (PMID 30776459)
- CEBPA protein affects the reaction [Hydrocortisone results in increased histone H3-K27 acetylation], in Fetus, Hepatocytes, Cell Line (PMID 30776459)
- CEBPA protein affects the reaction [[Hydrocortisone results in increased histone H3-K27 acetylation] which results in increased expression of SREBF1 mRNA], in Fetus, Hepatocytes, Cell Line (PMID 30776459)
- Hydrocortisone results in increased histone H3-K27 acetylation, in Fetus, Hepatocytes, Cell Line (PMID 30776459)
- [Hydrocortisone results in increased histone H3-K27 acetylation] which results in increased expression of SREBF1 mRNA, in Fetus, Hepatocytes, Cell Line (PMID 30776459)
- NR3C1 protein affects the reaction [Hydrocortisone results in increased histone H3-K27 acetylation], in Fetus, Hepatocytes, Cell Line (PMID 30776459)
- NR3C1 protein affects the reaction [[Hydrocortisone results in increased histone H3-K27 acetylation] which results in increased expression of SREBF1 mRNA], in Fetus, Hepatocytes, Cell Line (PMID 30776459)
- Resveratrol inhibits the reaction [Hydrocortisone results in increased histone H3-K27 acetylation], in Fetus, Hepatocytes, Cell Line (PMID 30776459)
- Resveratrol inhibits the reaction [[Hydrocortisone results in increased histone H3-K27 acetylation] which results in increased expression of FASN mRNA], in Fetus, Hepatocytes, Cell Line (PMID 30776459)
- Resveratrol inhibits the reaction [[Hydrocortisone results in increased histone H3-K27 acetylation] which results in increased expression of SREBF1 mRNA], in Fetus, Hepatocytes, Cell Line (PMID 30776459)
- [Hydrocortisone co-treated with GCG protein] inhibits the reaction [Epinephrine results in decreased leukocyte chemotaxis], in Neutrophils, Cells, Cultured (PMID 3669109)
- Hydrocortisone results in decreased leukocyte chemotaxis, in Eosinophils, Cells, Cultured (PMID 7005265)
- GH1 protein promotes the reaction [Hydrocortisone results in increased lipid catabolic process], in Adipose Tissue (PMID 14600073)
- GH1 protein promotes the reaction [Hydrocortisone results in increased lipid catabolic process], in Muscle, Skeletal (PMID 14600073)
- GH1 protein promotes the reaction [Hydrocortisone results in increased lipid catabolic process], in Blood (PMID 14600073)
- Hydrocortisone promotes the reaction [GH1 protein results in increased lipid catabolic process], in Adipose Tissue (PMID 14600073)
- Hydrocortisone promotes the reaction [GH1 protein results in increased lipid catabolic process], in Muscle, Skeletal (PMID 14600073)
- Hydrocortisone promotes the reaction [GH1 protein results in increased lipid catabolic process], in Blood (PMID 14600073)
- Hydrocortisone results in increased lipid catabolic process, in Adipose Tissue (PMID 14600073)
- Hydrocortisone results in increased lipid catabolic process, in Muscle, Skeletal (PMID 14600073)
- Hydrocortisone results in increased lipid catabolic process, in Blood (PMID 14600073)
- [Rosiglitazone co-treated with TF protein co-treated with INS protein co-treated with Dexamethasone co-treated with 1-Methyl-3-isobutylxanthine co-treated with Hydrocortisone co-treated with Triiodothyronine] results in increased lipid droplet formation, in Mesenchymal Stem Cells (PMID 33476690)
- Rosmarinic Acid inhibits the reaction [[Rosiglitazone co-treated with TF protein co-treated with INS protein co-treated with Dexamethasone co-treated with 1-Methyl-3-isobutylxanthine co-treated with Hydrocortisone co-treated with Triiodothyronine] results in increased lipid droplet formation], in Mesenchymal Stem Cells (PMID 33476690)
- Hydrocortisone results in decreased lymphocyte activation, in Lymphocytes, Cells, Cultured (PMID 3669109)
- HDAC1 protein affects the reaction [[Hydrocortisone results in decreased lysine-acetylated histone binding] which binds to CYP11A1 gene], in Adrenal Glands, Cell Line, Tumor (PMID 34454011)
- Hydrocortisone results in decreased lysine-acetylated histone binding, in Adrenal Glands, Cell Line, Tumor (PMID 34454011)
- [Hydrocortisone results in decreased lysine-acetylated histone binding] which binds to CYP11A1 gene, in Adrenal Glands, Cell Line, Tumor (PMID 34454011)
- [Clotrimazole results in increased negative regulation of steroid hormone biosynthetic process] which results in decreased abundance of Hydrocortisone, in Adrenal Cortex, Cell Line, Tumor (PMID 31330226)
- [Duloxetine Hydrochloride results in increased negative regulation of steroid hormone biosynthetic process] which results in decreased abundance of Hydrocortisone, in Adrenal Cortex, Cell Line, Tumor (PMID 29100959)
- [Venlafaxine Hydrochloride results in increased negative regulation of steroid hormone biosynthetic process] which results in decreased abundance of Hydrocortisone, in Adrenal Cortex, Cell Line, Tumor (PMID 29100959)
- Hydrocortisone results in decreased neutrophil aggregation, in Neutrophils (PMID 6809618)
- Hydrocortisone results in increased positive regulation of cell death, in Dermis, Microvessels, Endothelial Cells, Cell Line, Transformed (PMID 25447644)
- [Hydrocortisone co-treated with Rosiglitazone co-treated with 1-Methyl-3-isobutylxanthine co-treated with INS protein] results in increased positive regulation of lipid storage, in Subcutaneous Fat, Stem Cells, Cells, Cultured (PMID 29782964)
- [4-(2-(5,6,7,8-tetrahydro-5,5,8,8-tetramethyl-2-naphthalenyl)-1-propenyl)benzoic acid co-treated with Chir 99021 co-treated with 3-(4-pyridyl)-1H-indole co-treated with Hydrocortisone co-treated with EGF protein co-treated with FGF9 protein] results in increased positive regulation of nephron tubule epithelial cell differentiation, in Induced Pluripotent Stem Cells (PMID 34480604)
- [Colforsin results in increased positive regulation of steroid biosynthetic process] which results in increased chemical synthesis of Hydrocortisone, in Adrenal Glands, Cell Line, Tumor (PMID 30017865)
- Hydrocortisone affects the reaction [Phenylephrine results in increased regulation of blood pressure], in Blood Vessels (PMID 11575393)
- Hydrocortisone results in decreased regulation of blood pressure, in Cardiovascular System (PMID 15942517)
- Hydrocortisone results in increased regulation of blood pressure, in Cardiovascular System (PMID 11078174, 17015536, 17973874)
- Hydrocortisone results in increased regulation of blood pressure, in Blood Vessels (PMID 7917157)
- Nitroglycerin inhibits the reaction [Hydrocortisone results in increased regulation of blood pressure], in Cardiovascular System (PMID 17973874)
- Spironolactone inhibits the reaction [Hydrocortisone results in increased regulation of blood pressure], in Cardiovascular System (PMID 3463439)
- [Lead affects regulation of cortisol secretion] which affects the abundance of Hydrocortisone, in Saliva (PMID 26926653)
- Hydrocortisone affects regulation of nervous system process, in Brain (PMID 11041320)
- [Fluconazole affects regulation of steroid hormone biosynthetic process] which results in decreased abundance of Hydrocortisone, in Adrenal Cortex, Cell Line, Tumor (PMID 31330226)
- [Ketoconazole affects regulation of steroid hormone biosynthetic process] which results in decreased abundance of Hydrocortisone, in Adrenal Cortex, Cell Line, Tumor (PMID 31330226)
- Hydrocortisone results in decreased renal sodium excretion, in Urinary Tract (PMID 14657545, 17585086, 17905062)
- [8-Bromo Cyclic Adenosine Monophosphate affects steroid biosynthetic process] which results in increased abundance of Hydrocortisone, in Adrenal Cortex, Cell Line, Tumor (PMID 34896276)
- [Atorvastatin results in decreased steroid biosynthetic process] which results in decreased abundance of Hydrocortisone, in Adrenal Cortex, Cell Line, Tumor (PMID 29574565)
- [bifenthrin affects steroid biosynthetic process] which results in decreased abundance of Hydrocortisone, in Adrenal Cortex, Cell Line, Tumor (PMID 34896276)
- bifenthrin inhibits the reaction [[8-Bromo Cyclic Adenosine Monophosphate affects steroid biosynthetic process] which results in increased abundance of Hydrocortisone], in Adrenal Cortex, Cell Line, Tumor (PMID 34896276)
- [shuanghuang shengbai affects steroid metabolic process] which affects the abundance of Hydrocortisone, in Lung, Cell Line, Tumor, Serum (PMID 36933457)
- Hydrocortisone results in increased triglyceride biosynthetic process, in Fetus, Hepatocytes, Cell Line (PMID 30776459)
- Hydrocortisone results in increased vasoconstriction, in Blood Vessels (PMID 6958496)
- Hydrocortisone inhibits the reaction [Acetylcholine results in increased vasodilation], in Forearm, Blood Vessels (PMID 11078174)
- Hydrocortisone results in decreased vasodilation, in Blood Vessels (PMID 12682474)
